Enhancer effects in establishing cancer signaling environments
An Enhancer-Based Analysis Revealed a New Function of Androgen Receptor in Tumor Cell Immune Evasion. Yuan Wang, et al. Front Genet. 2020;11:595550. PMC7738566, F3

Enhancer effects in establishing cancer signaling environments. The genes within each cancer signaling pathway were colored according to the max correlation across all cancer types.

Text mining of the figure suggests these Homo sapiens genes: KEAP1, CUL3, PTEN, EGFR, ERBB2, ERBB3, ERBB4, PDGFRA, FGFR1, FGFR2, FGFR3, FGFR4, KIT, IGF1R, INPP4B, ROS1, NTRK2, NTRK1, NTRK3, RET, ALK, FLT3, JAK2, AKT1, PPP2R1A, CBL, ERRFI1, ABL1, SOS1, NF1, RASA1, STK11, RHEB, PTPN11, RIT1, RICTOR, RPTOR, MTOR, TGFBR2, TGFBR1, ACVR1B, ACVR2A, ARAF, RAF1, BRAF, RAC1, MAPK1, MAP2K2, MAP2K1, SMAD3, SMAD2, MDM2, MDM4, SMAD4, CDKN2A, ATM, WIF1, MYC, SFRP2, SFRP1, SFRP5, SFRP4, CHEK2, MYCN, MYCL, RNF43, ZNRF3, DKK4, DKK1, DKK2, DKK3, MAX, AXIN2, AXIN1, MGA, GSK3B, CTNNB1, APC, TCF7, MXD3, MXD4, MXD1, MXI1, MNT, CDKN1A, CDKN1B, CDKN2B, CDKN2C, TLE2, TLE3, TLE4, TLE1, TCF7L1, CCNE1, RB1, MLX, CCND1, CCND2, CCND3, E2F1, TAOK2, TAOK3, TAOK1, MLXIP, CDK2, CDK6, CDK4, DCHS1, DCHS2, FAT2, FAT3, FAT4, FAT1, SAV1, STK3, STK4, NF2, LATS1, MOB1A, WWC1, JAG2, ARRDC1, FBXW7, CUL1, YAP1, PTPN14, MAML3, KAT2B, CRB1, CRB2, CSNK1E, CSNK1D, EP300, CREBBP, CNTN6, TEAD2, DNER, PSEN2, SPEN, NCOR1, NCOR2, KDM5A
